CBX1 (Homo sapiens): relations recorded in PhosphoSitePlus

CBX1 has its phosphorylation controlled by CSNK2A1 [PMID 18438399, 19657222].